MNXR159137: Lecithin-Cholesterol Acyltransferase, Formation of 1-Heptadecanoylglycerophosphoethanolamine (C17:0 Pe)

Reaction: Cholesterol ester (from FULLR2) + 1-Heptadecanoylglycerophosphoethanolamine (C17:0 Pe) = phosphatidylethanolamine + cholesterol
Not balanced or not checked.
Compounds:
- Cholesterol ester (from FULLR2) (MNXM10930; biggM:xolest2_hs), C28H45O2*, charge 0, SMILES [*]C(=O)O[C@H]1CC[C@@]2(C)C(=CC[C@H]3[C@@H]4CC[C@H]([C@H](C)CCCC(C)C)[C@@]4(C)CC[C@@H]32)C1
- 1-Heptadecanoylglycerophosphoethanolamine (C17:0 Pe) (MNXM744824; biggM:pe17_hs), C22H46NO7P, charge 0, SMILES CCCCCCCCCCCCCCCCC(=O)OCC(O)COP(=O)(O)OCCN
- phosphatidylethanolamine (MNXM115; chebi:16038), C7H12NO8P*2, charge 0, SMILES [*]C(=O)OCC(COP(=O)(O)OCCN)OC([*])=O
- cholesterol (MNXM726122; chebi:16113), C27H46O, charge 0, SMILES CC(C)CCC[C@@H](C)[C@H]1CC[C@H]2[C@@H]3CC=C4C[C@@H](O)CC[C@]4(C)[C@H]3CC[C@]12C

The same reaction in each source database:
- BiGG LCAT48e (Lecithin-Cholesterol Acyltransferase, Formation of 1-Heptadecanoylglycerophosphoethanolamine (C17:0 Pe)): Cholesterol ester (from FULLR2) + 1-Heptadecanoylglycerophosphoethanolamine (C17:0 Pe) = Chsterol c + Phosphatidylethanolamine (homo sapiens)
